MNXR104278: L-sorbosone dehydrogenase

Reaction: D-sorbitol 6-phosphate (MNXM1104463) + NADP(+) (MNXM5) = Sorbose 1-phosphate (MNXM149197) + NADPH (MNXM738702)
Not balanced or not checked.
Compounds:
- D-sorbitol 6-phosphate (MNXM1104463; chebi:60084), C6H13O9P, charge -2, SMILES O=P([O-])([O-])OC[C@@H](O)[C@@H](O)[C@H](O)[C@@H](O)CO
- NADP(+) (MNXM5; chebi:58349), C21H25N7O17P3, charge -3, SMILES NC(=O)C1=CC=C[N+]([C@@H]2O[C@H](COP(=O)([O-])OP(=O)([O-])OC[C@H]3O[C@@H](N4C=NC5=C4N=CN=C5N)[C@H](OP(=O)([O-])[O-])[C@@H]3O)[C@@H](O)[C@H]2O)=C1
- Sorbose 1-phosphate (MNXM149197; biggM:srb1p)
- NADPH (MNXM738702; chebi:57783), C21H26N7O17P3, charge -4, SMILES NC(=O)C1=CN([C@@H]2O[C@H](COP(=O)([O-])OP(=O)([O-])OC[C@H]3O[C@@H](N4C=NC5=C4N=CN=C5N)[C@H](OP(=O)([O-])[O-])[C@@H]3O)[C@@H](O)[C@H]2O)C=CC1

The same reaction in each source database:
- BiGG SBDH (L-sorbosone dehydrogenase): H+ + Nicotinamide adenine dinucleotide phosphate - reduced + Sorbose 1-phosphate = Nicotinamide adenine dinucleotide phosphate + D-Sorbitol 6-phosphate
